TRIM54: innate immunity interactions
Curated in InnateDB. Organism: Homo sapiens.

BYSL interacts with TRIM54 (physical association). two hybrid, PMID 25416956